oxalate decarboxylase
KEGG ortholog K01569
Symbol: oxdD
EC: 4.1.1.2

[Reactions catalysed]
Oxalate <=> Formate + CO2 (R00522)

[Pathways]
Glyoxylate and dicarboxylate metabolism (map00630)
Metabolic pathways (map01100)

[Functional classification]
Enzymes > 4. Lyases > 4.1  Carbon-carbon lyases > 4.1.1  Carboxy-lyases > 4.1.1.2  oxalate decarboxylase

[Genes in model organisms]
Bacillus subtilis subsp. subtilis 168: yoaN, oxdC
Synechocystis sp. PCC 6803: sll1358

[Cross-references]
COG: COG2140
GO: 0046564

[References]
Tanner A and Bornemann S. Bacillus subtilis YvrK is an acid-induced oxalate decarboxylase. J Bacteriol 182:5271-3 (2000) doi:10.1128/JB.182.18.5271-5273.2000
